Aspartate carbamoyltransferase (gene PYRB, UniProt B9KCT6, HMDBP12476); also called Aspartate transcarbamylase, ATCase

Organism: Campylobacter lari RM2100
EC: 2.1.3.2
Domains: OTCace (PF00185), OTCace_N (PF02729)

Pathways
Alanine, aspartate and glutamate metabolism (map00250); Biosynthesis of cofactors (map01240); Pyrimidine metabolism (map00240); UMP biosynthesis via de novo pathway

Associated metabolites
Carbamoyl

Gene Ontology
Biological process: cellular amino acid metabolic process; 'de novo' pyrimidine nucleobase biosynthetic process; 'de novo' UMP biosynthetic process
Molecular function: amino acid binding; aspartate carbamoyltransferase activity

References
PMID 18713059